HEK2 (SGD:S000000128)
GO-CAM causal activity model. Organism: Saccharomyces cerevisiae S288C.

Annotated activities:
- HEK2 has mRNA binding; input ASH1 [PMID 11867544]
- HEK2 has mRNA binding [PMID 23222640]
- HEK2 acts in telomere maintenance via telomerase [PMID 11739741]
- HEK2 acts in mRNA stabilization [PMID 20953064]
- HEK2 acts in telomere maintenance [PMID 11739741]
- HEK2 acts in intracellular mRNA localization [PMID 11867544]
- HEK2 acts in intracellular mRNA localization (input ASH1) [PMID 11867544]
Other statements:
- HEK2 (located in P-body) [PMID 20953064]
- HEK2 (located in P-body) [PMID 23222640]
- HEK2 (located in chromosome, telomeric region) [PMID 11739741]
- HEK2 (located in cytoplasm) [PMID 11867544]